Caption: CoA=coenzyme A. PDH=pyruvate dehydrogenase. PFK=phosphofructokinase. G6P=glucose-6-phosphate. HK=hexokinase. Red circle with minus sign represents inhibition. Black line with arrowhead represents increase or accumulation of substrate. Blue dotted line with arrowhead indicates a pathway that is inhibited.
Paper: Lipid-induced insulin resistance: unravelling the mechanism. Varman T Samuel, et al. Lancet. ;375(9733):2267-2277. PMC2995547, F1
Pathway figure: Lipid-induced insulin resistance: unravelling the mechanism
